Organism: Mus musculus

Receptors in cell-cell communication lists:
1. Tyro3 (Tyrosine-protein kinase receptor TYRO3): listed by CellChatDB v2; TULP signalling; secreted signaling; PMID 30501104

Ligand: Tulp2
Protein name: Tubby-related protein 2